Category: Endoplasmic reticulum
Organism: Homo sapiens
Source: HPA subcellular, additional location

Members (53):
1. ADAM9, ALKBH1, AOAH, BGN, CAB39, CAMK4, CCPG1, CCR9, CD1C, COL22A1, COL25A1, COL4A3, COMT, DAD1, DBH, DPH2, DSC2, EMD, FAF2, FAM120C, GGH, HTR1B, IL20, ITGB1, LCTL, LMAN1, MGRN1, MGST1, MGST2, MOGAT1, PIGV, PLA2G3, PRSS1, PRSS2, PRSS3, RAB1B, RAPGEF3, RARRES1, RPS23, SEC16A, SMCO1, SREBF2, STARD3, STMN2, TEKTIP1, TLR10, TMEM18, TPTE, TPTE2, UGT1A6
2. USP14, WDPCP, XYLT1